Reaction: Dipalmitoyl phosphatidylserine <-> CO2 + Dipalmitoyl phosphatidylethanolamine (SABIO-RK)

Escherichia coli: phosphatidylserine decarboxylase (EC 4.1.1.65), psd (P0A8K1). Source: Purification and properties of phosphatidylserine decarboxylase from Escherichia coli (PMID 4598120).
  Dipalmitoyl phosphatidylserine => Dipalmitoyl phosphatidylethanolamine + CO2; 37 °C; Km(Dipalmitoyl phosphatidylserine) 2.3e-05 M, concentration(Dipalmitoyl phosphatidylserine) 1e-05 to 8e-05 M
  Dipalmitoyl phosphatidylserine => Dipalmitoyl phosphatidylethanolamine + CO2; 37 °C; concentration(Dipalmitoyl phosphatidylserine) 1e-05 to 8e-05 M, Km(Dipalmitoyl phosphatidylserine) 2.4e-05 M